SynGO synapse annotation of Zdhhc5
GO-CAM causal activity model. Organism: Rattus norvegicus.
Rationale: Fig.1: "Changes in DHHC5 palmitoylation and localization following increased neuronal activity." - "We next examined whether neuronal activity controls the palmitoylation of substrates by modifying the subcellular localization of DHHC enzymes. Under basal conditions, 56.9±5.8% of endogenous DHHC5 co-localized with the postsynaptic protein PSD-95 (Fig. 1c,f, n=14 cells), a faithful marker of excitatory synapses (Supplementary Fig. 1a,b). DHHC5 (31.18±2.53%) co-localized with the inhibitory postsynaptic protein gephyrin (Fig. 1h, n=32 cells), a faithful marker of inhibitory synapses (Supplementary Fig. 1c,d). Together, this indicates that ~88% of DHHC5 is localized to synapses. Furthermore, 79.73±4.92% of excitatory synapses and 46.78±1.77% of inhibitory synapses co-localize with DHHC5, indicating that the majority of synapses contain DHHC5." Fig.2: "Activity enhances DHHC5 trafficking from spines" - "GFP-DHHC5 puncta were localized to spine heads before cLTP treatment (now indicated in the figures as the absence or the presence of glycine treatment; ±Gly), translocated out of spines 2-3 min after stimulation and then trafficked back into spines 4 min after stimulation with significantly more DHHC5 localized to spines 5-20 min after stimulation (Fig. 2b,c)." Fig.4: "Activity regulates the association of DHHC5 with δ-catenin and PSD-95" - "The activity-induced increase in DHHC5-δ-catenin interactions (5-15 min, Fig. 4d) corresponded with a decrease in DHHC5-PSD-95 interactions (3-5 min, Fig. 4c,d) and coincided with the endocytosis (3 min, Fig. 3a,b) and trafficking of DHHC5 out of spines (2-5 min, Figs 2b-g,3a,b,d-f).". Experimental description: - "Primary hippocampal neurons: Hippocampi from embryonic day 18 (E18) Sprague-Dawley rats ..." - Overexpressed DHHC5 is of rat species (traced back to NM_001039338 via wrongly represented accession in the manuscript 'NM_00139388').

Annotated activities:
1. activity of Zdhhc5 [cell-based assay, confocal microscopy, direct assay, immunodetection assay, over expression analysis: PMID 26334723]
   occurs in: postsynaptic specialization, intracellular component (part of glutamatergic synapse (part of hippocampal formation)) [PMID 26334723]

2. activity of Zdhhc5 [cell-based assay, confocal microscopy, direct assay, immunodetection assay, over expression analysis: PMID 26334723]
   occurs in: postsynaptic specialization, intracellular component (part of GABA-ergic synapse (part of hippocampal formation)) [PMID 26334723]

Gene products: Zdhhc5